Category: cell adhesion adhesion gpcr
Organism: Homo sapiens
Source: ICELLNET, functional category of intercellular communication
Parent category: ligand

Members (4):
1. FLRT2, ITGA5, ITGB5, UNC5D